PSEN1: innate immunity interactions
Curated in InnateDB. Organism: Homo sapiens.

- CXCR1 physically associates with BSG, PSEN1, MMP1 (complex assembly). experimental knowledge based, PMID 24914212
- CXCR1 physically associates with PSEN1 (physical association). bioluminescence resonance energy transfer, epithelial cell, embryonic kidney cell line, PMID 24914212